Ortholog: adenosylcobinamide-phosphate synthase
KEGG ortholog K02227
Symbol: cbiB, cobD
EC: 6.3.1.10

Reactions catalysed
Adenosyl cobyrinate hexaamide + D-1-Aminopropan-2-ol O-phosphate + ATP <=> Adenosyl cobinamide phosphate + ADP + Orthophosphate (R06529)
ATP + Adenosyl cobyrinate hexaamide + (R)-1-Aminopropan-2-ol <=> ADP + Orthophosphate + Adenosyl cobinamide (R07302)

Pathways
Porphyrin metabolism (map00860)
Metabolic pathways (map01100)
Biosynthesis of cofactors (map01240)

Modules
Cobalamin biosynthesis, cobyrinate a,c-diamide => cobalamin (M00122)

Functional classification
Enzymes > 6. Ligases > 6.3  Forming carbon-nitrogen bonds > 6.3.1  Acid-D-ammonia (or amine) ligases (amide synthases) > 6.3.1.10  adenosylcobinamide-phosphate synthase

Genes in model organisms
Mycobacterium tuberculosis H37Rv: cobD
Pseudomonas aeruginosa PAO1: cobD
Synechocystis sp. PCC 6803: cbiB

Cross-references
COG: COG1270
GO: 0043757
